Subunit: FAM20A
Organism: Homo sapiens

Complexes listed under this subunit:
FAM20A x2 [PDB; PDB:5wrr, PDB:5wrs]